# Low-affinity putrescine importer PlaP (plaP, b2014, UniProt P0AA47)

Organism: Escherichia coli K-12 MG1655
General function: putrescine transport
Specific function: Putrescine importer. Required for induction of type 1 pili-driven surface motility.

## Gene Ontology
Function: amino acid transmembrane transport; antiporter activity; cell motility; integral component of plasma membrane; L-alpha-amino acid transmembrane transport; L-amino acid transmembrane transporter activity; L-amino acid transport; proton transport; putrescine transmembrane transporter activity; putrescine transport; solute:proton symporter activity